A KEGG ortholog group

The ortholog described above: macrolactin polyketide synthase MlnB
KEGG ortholog K25842
Symbol: mlnB
